Organism: Homo sapiens
Source: UniProt tissue, tissue

Members (137):
ACAD10, ADAMTS18, ANO10, APOL2, APP, ARHGEF3, ARX, ATN1, ATP13A4, B4GALT1, BCL2L1, BECN2, BIRC7, BMAL1, BTBD10, BTBD8, CADM3, CALHM1, CASZ1, CBFA2T2, CBLB, CDH20, CDK13, CEP55, CHL1, CLPB, CNR1, CTNNA2, CYLD, DCLK1, DEAF1, DEPDC5, DGKB, DHFR, DIO2, DIP2B, DNAJC28, DOK6, DONSON, EGLN2, ENC1, ENTPD3, FKTN, FOXE1, FTSJ1, FZD10, GTF2I, GZF1, HAPLN2, HECW2
HS3ST5, HTR3C, HYAL1, ID3, IFT74, IL17RD, IL1RAPL2, IQSEC3, KIF12, KIRREL3, KISS1R, KLK8, LYST, MAGEL2, MAMLD1, MAP3K13, MPPED1, MSI1, MYO15A, MZB1, NCKAP5, NDP, NEXMIF, NFATC1, NHS, NINL, NKAIN2, NLGN4Y, NOL4, NOTCH4, NPAS3, NPBWR2, NPDC1, NRP1, NTRK3, OTOF, P2RY13, PDK3, PDZD4, PHLDA2, PIANP, PIK3R5, PMPCA, PPM1D, PSIP1, PSRC1, PTH2, PTPRT, RAB6C, RELN
RFPL1, RFPL2, RPS24, RTRAF, SATB2, SCAPER, SCD, SCD5, SDR16C5, SEPTIN4, SLA, SLC17A6, SLC38A8, SLITRK6, SOX10, SOX15, SSTR4, ST8SIA3, ST8SIA4, ST8SIA5, STH, STMN1, SYBU, TIMM8A, TMEM47, TSPOAP1, WNT2B, WNT7A, WNT7B, WWP1, ZC3H14, ZFAND5, ZFYVE26, ZMAT3, ZNF169, ZNF423, ZNF713

Category: Adult brain